Organism: Homo sapiens
Source: OmniPath curated lncRNA targets

Targets, direction not stated (3):
- APH1A (aph-1A gamma-secretase subunit): lncrnadb; PMID 19625619
- IGFBP7 (insulin like growth factor binding protein 7): lncrnadb; PMID 19625619
- SFPQ (splicing factor proline and glutamine rich): lncrnadb; PMID 19625619

lncRNA: PSF inhibiting RNA
